Pyruvate-dehydrogenase-dihydrolipoate (cpd28012) in ModelSEED biochemistry

formula C15H29N2O2R2S2, charge 1; SMILES *CC(=O)C(CCCCNC(=O)CCCCC(S)CCS)[NH2+]*

Synonyms: a [pyruvate dehydrogenase E2 protein] N6-dihydrolipoyl-L-lysine; an [acetoin dehydrogenase E2 protein] N6-dihydrolipoyl-L-lysine

MetaCyc Acetoin-Dehydrogenase-E2-Dihydrolipoate, Pyruvate-dehydrogenase-dihydrolipoate

Consumed in:
- NAD + Pyruvate-dehydrogenase-dihydrolipoate <=> NADH + H+ + Pyruvate-dehydrogenase-lipoate (rxn25977, EC 1.8.1.4)
- Acetyl-CoA + Pyruvate-dehydrogenase-dihydrolipoate <=> CoA + Pyruvate-dehydrogenase-acetylDHlipoyl (rxn25978, EC 2.3.1.12)
- NAD + Pyruvate-dehydrogenase-dihydrolipoate <=> NADH + H+ + Oxo-glutarate-dehydrogenase-lipoyl (rxn37575, EC 1.8.1.4)
- NAD + Pyruvate-dehydrogenase-dihydrolipoate <=> NADH + H+ + BCAA-dehydrogenase-lipoyl (rxn37655, EC 1.8.1.4)